A drug

## Efficacy
* Hematinic

## Interactions
* DDI search

## Class
* Blood modifier agent
* DG01694  Iron preparation

The drug described above: Iron sorbitex (USP)
KEGG drug D04615

## Classification
* Drug groups > Blood modifier agent > DG01694  Iron preparation

## Comment
* A sterile, colloidal solution of a complex of trivalent iron, sorbitol, and citric acid, stabilized with dextrin and sorbitol.
* Same as: C19437

## Cross-references
* CAS: 1338-16-5 62765-90-6
* PubChem: 47206459
